# PYRIMIDINE_RIBONUCLEOTIDES_INTERCONVERSION

Organism: Arabidopsis thaliana
Source: PlantGSEA

pyrimidine ribonucleotides interconversion

Genes (19):
AT1G17410, AT4G02120, AT4G20320, AT1G14230, AT2G34890, AT3G60180, AT4G19180, NDPK1, NDPK2, AT1G14250, ALB1, PYR6, AT1G30820, AT4G23900, emb2742, AT4G25280, NDPK3, AT3G60961, AT3G18680

Collection: other
